# Tos-Ph-CH2Cl
KEGG compound C01964

Properties:
- Formula: C14H13ClO2S
- Exact mass: 280.0325
- Mol weight: 280.7698

Cross-references:
- PubChem: 5065
- ChEBI: 9641
- NIKKAJI: J2.734.860B
